MNXR168958: acetylgalactosaminyl-O-glycosyl-glycoprotein beta-1,3-N-acetylglucosaminyltransferase

Reaction: 3-O-[N-acetyl-beta-D-glucosaminyl-(1->3)-N-acetyl-alpha-D-galactosaminyl]-L-seryl-[protein] (MNXM1090348) + UDP (MNXM1102128) = a 3-O-[N-acetyl-alpha-D-galactosaminyl]-L-seryl-[protein] (MNXM1090564) + UDP-N-acetyl-alpha-D-glucosamine (MNXM1104529)
Not balanced or not checked.
EC numbers: 2.4.1.147 (acetylgalactosaminyl-O-glycosyl-glycoprotein beta-1,3-N-acetylglucosaminyltransferase)

The same reaction in each source database:
- Rhea 46884: a 3-O-[N-acetyl-alpha-D-galactosaminyl]-L-seryl-[protein] + UDP-N-acetyl-alpha-D-glucosamine = 3-O-[N-acetyl-beta-D-glucosaminyl-(1->3)-N-acetyl-alpha-D-galactosaminyl]-L-seryl-[protein] + UDP + H(+)
